lipid A-core biosynthesis (E. coli K-12) (MetaCyc pathway; reactions matched in BKMS-react)

1. ADP-L-glycero-beta-D-manno-heptose + alpha-Hep-(1rarr3)-4-O-phospho-alpha-Hep-(1rarr5)-[alpha-Kdo-(2rarr4)]-alpha-Kdo-(2rarr6)-lipid A (E. coli) = (heptosyl)3-Kdo2-lipid A-phosphate (E. coli) + ADP + H+
   enzyme: lipopolysaccharide heptosyltransferase III (EC 2.4.99.25) [Escherichia coli K-12 waaQ]
   note: natural substrates
   ids: MetaCyc RXN-22462
2. ADP-L-glycero-beta-D-manno-heptose + alpha-Hep-(1rarr5)-[alpha-Kdo-(2rarr4)]-alpha-Kdo-(2rarr6)-lipid A (E. coli) = alpha-Hep-(1rarr3)-alpha-Hep-(1rarr5)-[alpha-Kdo-(2rarr4)]-alpha-Kdo-(2rarr6)-lipid A (E. coli) + ADP + H+
   enzyme: lipopolysaccharide heptosyltransferase II (EC 2.4.99.24) [Escherichia coli K-12 waaF]
   note: natural substrates
   ids: MetaCyc RXN0-5061
3. ADP-L-glycero-beta-D-manno-heptose + alpha-D-Kdo-(2rarr4)-alpha-D-Kdo-(2rarr6)-lipid A (E. coli) = alpha-Hep-(1rarr5)-[alpha-Kdo-(2rarr4)]-alpha-Kdo-(2rarr6)-lipid A (E. coli) + ADP + H+
   enzyme: lipopolysaccharide heptosyltransferase I (EC 2.4.99.23) [Escherichia coli K-12 waaC]
   note: natural substrates
   ids: MetaCyc RXN0-5118
4. ADP-L-glycero-beta-D-manno-heptose + galactosyl-(glucosyl)3-(heptosyl)3-Kdo2-lipid A-bisphosphate (E. coli) = lipid A-core oligosaccharide (E. coli K-12 core type) + ADP + H+
   enzyme:  (EC 2.4.1.M47)
   note: natural substrates, generic, polymer
   ids: MetaCyc RXN0-5127
5. UDP-alpha-D-glucose + (heptosyl)3-Kdo2-lipid A-phosphate (E. coli) = glucosyl-(heptosyl)3-Kdo2-lipid A-phosphate (E. coli) + UDP + H+
   enzyme:  (EC 2.4.1.M73)
   note: natural substrates
   ids: MetaCyc RXN-22463
6. UDP-alpha-D-glucose + galactosyl-(1rarr6)-glucosyl-(1rarr3)-(heptosyl)3-Kdo2-lipid A-bisphosphate (E. coli) = galactosyl-(glucosyl)2-(heptosyl)3-Kdo2-lipid A-bisphosphate (E. coli) + UDP + H+
   enzyme: lipopolysaccharide glucosyltransferase II (EC 2.4.1.73) [Escherichia coli K-12 waaO]
   note: natural substrates
   ids: MetaCyc RXN0-5125
7. UDP-alpha-D-glucose + galactosyl-(glucosyl)2-(heptosyl)3-Kdo2-lipid A-bisphosphate (E. coli) = galactosyl-(glucosyl)3-(heptosyl)3-Kdo2-lipid A-bisphosphate (E. coli) + UDP + H+
   enzyme: lipopolysaccharide glucosyltransferase I (EC 2.4.1.58) [Escherichia coli K-12 waaJ]
   note: natural substrates
   ids: MetaCyc RXN0-5126
8. UDP-alpha-D-galactose + glucosyl-(heptosyl)3-Kdo2-lipid A-bisphosphate (E. coli) = galactosyl-(1rarr6)-glucosyl-(1rarr3)-(heptosyl)3-Kdo2-lipid A-bisphosphate (E. coli) + UDP + H+
   enzyme:  (EC 2.4.1)
   note: natural substrates
   ids: MetaCyc RXN0-5124
9. alpha-Hep-(1rarr3)-alpha-Hep-(1rarr5)-[alpha-Kdo-(2rarr4)]-alpha-Kdo-(2rarr6)-lipid A (E. coli) + ATP = alpha-Hep-(1rarr3)-4-O-phospho-alpha-Hep-(1rarr5)-[alpha-Kdo-(2rarr4)]-alpha-Kdo-(2rarr6)-lipid A (E. coli) + ADP + H+
   enzyme: lipopolysaccharide core heptose(I) kinase (EC 2.7.1.235) [Escherichia coli K-12 waaP]
   note: natural substrates
   ids: MetaCyc RXN-22461
10. glucosyl-(heptosyl)3-Kdo2-lipid A-phosphate (E. coli) + ATP = H+ + glucosyl-(heptosyl)3-Kdo2-lipid A-bisphosphate (E. coli) + ADP
   enzyme:  (EC 2.7.1)
   note: natural substrates
   ids: MetaCyc RXN0-5123
Gene names in square brackets are Swiss-Prot proteins with that EC number.